Relations of Homo sapiens IFNLR1 in Comparative Toxicogenomics Database, through Pathway Commons

IFNLR1 is affected by (+)-catechin [PMID 24763279]; (-)-epigallocatechin 3-gallate [PMID 22079256]; 2,3,7,8-tetrachlorodibenzodioxine [PMID 20106945, 21632981, 26238291]; 5-aza-2'-deoxycytidine [PMID 23300844]; BKM120 [PMID 36139627]; aflatoxin B1 [PMID 27153756]; aristolochic acid A [PMID 33212167]; benzo[a]pyrene [PMID 22316170, 26238291, 27901495]; cisplatin [PMID 23300844]; doxorubicin [PMID 29803840]; entinostat [PMID 27188386]; leflunomide [PMID 28988120]; phenobarbital [PMID 19159669]; potassium chromate [PMID 22079256]; protein kinase inhibitor [PMID 28003376]; sotorasib [PMID 36139627]; sunitinib [PMID 31533062]; testosterone [PMID 33359661]; titanium dioxide [PMID 34973136]; trametinib [PMID 36139627]; urethane [PMID 28818685].